sulfoquinovosyl diacylglycerol biosynthesis

Organism: Arabidopsis thaliana
Source: AraCyc PMN 17

Reaction steps:
1. UDP-α-D-glucose + sulfite + H+ => UDP-α-D-sulfoquinovopyranose + H2O (EC 3.13.1.1; RXN-1223)
   no enzyme is linked to this step in the database
2. UDP-α-D-sulfoquinovopyranose + a 1,2-diacyl-sn-glycerol => an 6-sulfo-α-D-quinovosyl diacylglycerol + UDP + H+ (EC 2.4.1; RXN-1224)
   enzyme: UDP-sulfoquinovose:DAG sulfoquinovosyltransferase, encoded by SQD2 (AT5G01220); located in chloroplast; evidence: PMID 0011960029. Note: Photosynthetic membranes need a certain amount of anionic lipids for their proper function. These anionic lipids can be either provided as phospholipids (i.e. phosphatidylglycerol) or sulfolipids (i.e. sulfoquinovosyldiacylglycerol). The synthesis of sulfoquinovosyldiacylglycerol is not crucial under normal growth condition. It only becomes important when phosphate is limited.
   enzyme: enzyme, encoded by AT5G59070

Genes (3): SQD2, AT5G59070, SQD1

Identifier: PWYQT-4427
Pathway class: Fatty Acid and Lipid Biosynthesis
References: PMID 9465123, 15012227, 11073956, 0011960029, 10557279, 7592762, 10629209, 14675442, 31487556, 17334828, 9143325, 15752726

Summary:
Supporting evidence for this pathway in Arabidopsis thaliana col: This pathway is on the list of Common Viridiplantae Pathways (CVP) generated for the COMET project, which includes pathways that are thought to be present in all or most Viridiplantae species including algae. All UPP pathways are automatically imported into databases regardless of Pathologic predictions. Summary from MetaCyc: Photosynthetic membranes, such as plant chloroplast membranes, need a certain amount of anionic lipids for their proper function. These anionic lipids can be either phospholipids such as phosphatidylglycerol or sulfolipids such as sulfoquinovosyldiacylglycerol (SQDG). SQDG is also classified as a glycolipid. However the characteristic structure of SQDG is the unique head group constituent 6-sulfo-D-quinovose, which is a derivative of glucose where 6-hydroxy is replaced by sulfonate [PMID 15012227]. SQDG is synthesized from UDP-α-D-sulfoquinovopyranose by the action of EC 2.4.1.M2. The presence of a possible sulfoquinovose nucleotide in algal extracts was suggested already in 1963, but its existence was confirmed only in 1995, by its accumulation in an G-44027 mutant [PMID 7592762]. Insight into this pathway was provided with the discovery of a four genes cluster (sqdA, sqdB, sqdC, and sqdD) encoding sulfolipid biosynthesis in Cereibacter sphaeroides [PMID 1400200, 1551852]. It has been shown that G-44027 encodes EC 2.4.1.M2 [PMID 7592762]. Out of these four genes, only SYNPCC7942_0578 has homologues in cyanobacteria. However, a gene next to it in the genome of the cyanobacterium Synechococcus elongatus, SYNPCC7942_0579, was shown to encode the cyanobacterial sulfoquinovosyldiacylglycerol synthase [PMID 10629209]. The cyanobacterial SYNPCC7942_0578 gene was used to isolate a cDNA for the orthologous Arabidopsis thaliana G-741 gene [PMID 9465123], which was subsequently shown to encode EC 3.13.1.1 [PMID 11073956]. The synthesis of SQDG is not crucial under normal growth condition. It only becomes important when phosphate is limited [PMID 9465123]. Under such conditions, the increase of SQDG levels compensates for the decrease in phospholipids and ensures a constant proportion of anionic lipids in chloroplast membranes [PMID 14675442]. In the cyanobacterium Synechococcus elongatus the concentration of SQDG increased by 90% upon exposure to phosphate stress [PMID 31487556]. While the general scheme of the pathway is understood, there are still some unanswered questions [PMID 17334828]. The mechanism of SQDG assembly in bacteria like Cereibacter sphaeroides remains unclear, as the function of the essential genes sqdA and sqdC is still unknown. Disruption of sqdC led to the accumulation of sulfoquinovosyl-1-O-dihydroxyacetone, suggesting it may be an intermediate in the pathway in that organism [PMID 9143325]. In addition, the SQD1 enzyme of Arabidopsis thaliana was found to form a complex with ferredoxin-dependent glutamate synthase, and the significance of this finding is also not understood [PMID 15752726].
